11-ketotestosterone
Pimephales promelas, Comparative Toxicogenomics Database, MeSH C003600

11-ketotestosterone binds to protein:
- AR (PMID 15597887)
